miRNAs as biological and clinical determinants in colorectal cancer
An update on miRNAs as biological and clinical determinants in colorectal cancer: a bench-to-bedside approach. Wenhao Weng, et al. Future Oncol. ;11(12):1791-1808. PMC4489702, Figure 1

Colorectal carcinogenesis follows a stepwise sequence where normal colonic epithelium transforms into adenomatous polyps followed by progression to malignant carcinoma. Specific miRNAs such as miR-143 involve in the initiation of colorectal cancer. Neoplastic cells may acquire the ability to invade or spread to distant through complex processes including directional activation of proteolytic enzymes, epithelial-to-mesenchymal transition and translocation of cancer cells. miR-146 promote invasion via targeting MMP proteins and miR-200 family contributed to epithelial-to-mesenchymal transition. As a part of metastatic process, colorectal cancer cells must enter the bloodstream. miR-21, miR-29c and miR-22, among others, modulate colorectal cancer cell intravasation. Once tumor cells enter the bloodstream, they utilize specific mechanisms to avoid immune system attack. Tumor-derived exosomes containing miR-146a, miR-29a and miR-21 affect lymphocyte development and function. Metastatic colonization is the final step during cancer progression. It was demonstrated miR-126, miR-26b and miR-146 promote tumor growth at the metastatic sites. Furthermore, angiogenesis, which represents the growth of new blood vessels, is also an essential component for colorectal cancer growth and distant metastasis. miR-27b, miR-143, miR-126 and miR-145 were shown as a critical role in the regulation of angiogenesis and the VEGF pathway.

Candidate Homo sapiens genes, from OCR of the figure and alias matching: PDCD4, CD151, MIR193A, MIR193B, MACC1, ZEB1
